N(7)-methylguanine-tRNA biosynthesis in Treponema denticola (strain ATCC 35405 / DSM 14222 / CIP 103919 / JCM 8153 / KCTC 15104)

Class: tRNA modification

Member: tRNA (guanine-N(7)-)-methyltransferase, gene trmB (TDE_1130), UniProt Q73NM2, EC 2.1.1.33
  guanosine(46) in tRNA + S-adenosyl-L-methionine = N(7)-methylguanosine(46) in tRNA + S-adenosyl-L-homocysteine [RHEA:42708]
  Function: Catalyzes the formation of N(7)-methylguanine at position 46 (m7G46) in tRNA.
  Evidence for the pathway: by sequence model
